Reaction: (4S)-limonene (MNXM1372148) + H(+) (MNXM1) + O2 (MNXM735438) + NADPH (MNXM738702) = (-)-(1R,4S)-limonene-1,2- epoxide (MNXM169463) + NADP(+) (MNXM5) + H2O (WATER)
Mass and charge balanced.
Compounds:
- (4S)-limonene (MNXM1372148; chebi:15383), C10H16, charge 0, SMILES C=C(C)[C@@H]1CC=C(C)CC1
- H(+) (MNXM1; mnx:PROTON), H, charge 1, SMILES [H+]
- O2 (MNXM735438; chebi:15379), O2, charge 0, SMILES O=O
- NADPH (MNXM738702; chebi:57783), C21H26N7O17P3, charge -4, SMILES NC(=O)C1=CN([C@@H]2O[C@H](COP(=O)([O-])OP(=O)([O-])OC[C@H]3O[C@@H](N4C=NC5=C4N=CN=C5N)[C@H](OP(=O)([O-])[O-])[C@@H]3O)[C@@H](O)[C@H]2O)C=CC1
- (-)-(1R,4S)-limonene-1,2- epoxide (MNXM169463; metacycM:CPD-10142), C10H16O, charge 0, SMILES C=C(C)[C@H]1CC[C@@]2(C)O[C@H]2C1
- NADP(+) (MNXM5; chebi:58349), C21H25N7O17P3, charge -3, SMILES NC(=O)C1=CC=C[N+]([C@@H]2O[C@H](COP(=O)([O-])OP(=O)([O-])OC[C@H]3O[C@@H](N4C=NC5=C4N=CN=C5N)[C@H](OP(=O)([O-])[O-])[C@@H]3O)[C@@H](O)[C@H]2O)=C1
- H2O (WATER; mnx:WATER), H2O, charge 0, SMILES [H]O[H]

The same reaction in each source database:
- ModelSEED: NADPH + O2 + H+ + Limonene = H2O + NADP + (-)-(1R,4S)-limonene-1,2- epoxide

Names: limonene,NAD(P)H:oxygen oxidoreductase; RXN-9409.c.metaexp.CPD-10142_NADP_NADPH; limonene 1,2-monooxygenase
EC numbers: 1.14.13.107 (limonene 1,2-monooxygenase)
Source identifiers: ModelSEED rxn37418
MetaNetX MNXR182344
